Proposed molecular mechanism of the anti-esophageal cancer activity of Rk3
The ginsenoside Rk3 exerts anti-esophageal cancer activity in vitro and in vivo by mediating apoptosis and autophagy through regulation of the PI3K/Akt/mTOR pathway. Huanhuan Liu, et al. PLoS One. 2019;14(5):e0216759. PMC6519821, Fig 7

The PI3K/Akt/mTOR signaling pathway is involved in apoptosis and autophagy induced by Rk3 in esophageal cancer.

Automatic matches of the figure's words to Homo sapiens gene names (unchecked): MTOR, BAX, BAD, ATG5, CASP9, CASP3, CCND1, CDK4
